PRUNE1 (prune homolog (Drosophila))
Signalling relations curated in SPIKE. Organism: Homo sapiens.

- Upstream: ATR regulates (effect not stated) PRUNE1 by phosphorylation. Stokes et al (Comb Lab) [Stokes 2007, PMID 18077418]